ABL2-HRAS-RIN1 complex

Organism: Homo sapiens

Subunits
Tyrosine-protein kinase ABL2 (ABL2, UniProt P42684), EC 2.7.10.2. Regulates cytoskeleton remodeling during cell differentiation, cell division and cell adhesion. Localizes to dynamic actin structures, and phosphorylates CRK and CRKL, DOK1, and other proteins controlling cytoskeleton dynamics. Phosphorylates PSMA7 that leads to an inhibition of proteasomal activity and cell cycle transition blocks
GTPase HRas (HRAS, UniProt P01112)
Ras and Rab interactor 1 (RIN1, UniProt Q13671). Ras effector protein, which may serve as an inhibitory modulator of neuronal plasticity in aversive memory formation. Can affect Ras signaling at different levels. First, by competing with RAF1 protein for binding to activated Ras. Second, by enhancing signaling from ABL1 and ABL2, which regulate cytoskeletal remodeling. Third, by activating RAB5A, possibly by functioning as a guanine nucleotide exchange factor (GEF) for RAB5A, by exchanging bound GDP for free GTP, and facilitating Ras-activated receptor endocytosis